Spem1 (MGI:MGI:1921538)
Organism: Mus musculus
Type: Gene Ontology causal activity model

Annotated activities:
- Spem1 acts causally upstream of or within flagellated sperm motility [mutant phenotype: PMID 17426145]
- Spem1 acts causally upstream of or within sperm individualization (occurs in testis; occurs in spermatid) [mutant phenotype: PMID 17426145]
- Spem1 acts causally upstream of or within spermatogenesis [mutant phenotype: PMID 17426145]
Other statements:
- Spem1 (located in cytoplasm (part of spermatid)) [direct assay: PMID 17426145]